A pharmacodynamic model for the time course of tumor shrinkage by gemcitabine + carboplatin in non-small cell lung cancer patients (CellML model, repository ModelEngineering/ExplorerSB)

Publication: PMID 18594002

This CellML model runs in PCenv and OpenCell to recreate the published results, but not COR because of the presence of the modulo operator. The maximum step size must be constrained to be 0.001 weeks or smaller, or the software will ignore the pulsatile administration of gemcitabine. This model describes the response of tumor size to administration of gemcitabine, and was based off original Berkeley Madonna code provided by the model authors.
ABSTRACT: PURPOSE: This tumor response pharmacodynamic model aims to describe primary lesion shrinkage in non-small cell lung cancer over time and determine if concentration-based exposure metrics for gemcitabine or that of its metabolites, 2',2'-difluorodeoxyuridine or gemcitabine triphosphate, are better than gemcitabine dose for prediction of individual response. EXPERIMENTAL DESIGN: Gemcitabine was given thrice weekly on days 1 and 8 in combination with carboplatin, which was given only on day 1 of every cycle. Gemcitabine amount in the body and area under the concentration-time curves of plasma gemcitabine, 2',2'-difluorodeoxyuridine, and intracellular gemcitabine triphosphate in white cells were compared to determine which best describes tumor shrinkage over time. Tumor growth kinetics were described using a Gompertz-like model. RESULTS: The apparent half-life for the effect of gemcitabine was 7.67 weeks. The tumor turnover time constant was 21.8 week.cm. Baseline tumor size and gemcitabine amount in the body to attain 50% of tumor shrinkage were estimated to be 6.66 cm and 10,600 mg. There was no evidence of relapse during treatment. CONCLUSIONS: Concentration-based exposure metrics for gemcitabine and its metabolites were no better than gemcitabine amount in predicting tumor shrinkage in primary lung cancer lesions. Gemcitabine dose-based models did marginally better than treatment-based models that ignored doses of drug administered to patients. Modeling tumor shrinkage in primary lesions can be used to quantify individual sensitivity and response to antitumor effects of anticancer drugs.
The original paper reference is cited below:
A pharmacodynamic model for the time course of tumor shrinkage by gemcitabine + carboplatin in non-small cell lung cancer patients, Lai-San Tham, Lingzhi Wang, Ross A Soo, Soo-Chin Lee, How-Sung Lee, Wei-Peng Yong, Boon-Cher Goh and Nicholas H.G. Holford, 2008, Clin Cancer Res, volume 14, 4213-4218. PubMed ID: 18594002

Component environment
  values: Dose = 5203.84 mg, Dose_Int1 = 0 week, Dose_Int2 = 1 week, Dose_Length = 0.44359 week, Cycle_Int = 3 week, N_Cycle = 6, conversion_factor = 604800 sec per week
  Exposure = {Dose if time < Cycle_Int * N_Cycle and Dose_Int1 < rem_time and rem_time < Dose_Length; Dose if time < Cycle_Int * N_Cycle and Dose_Int2 < rem_time and rem_time < Dose_Int2 + Dose_Length; otherwise 0}
  rem_time = rem(time * conversion_factor, Cycle_Int * conversion_factor) / conversion_factor
Component effect_compartment
  values: Ce = 0 mg, E_max = 1, Amt_50 = 10600 mg, t_half_eq = 7.67 week
  k_1 = ln(2) / t_half_eq
  d(Ce)/dtime = Exposure / 1 - Ce * k_1
  Effect = 1 - E_max * Ce / (Amt_50 + Ce)
Component response_compartment
  values: Size = 6.66 cm, Size_0 = 6.66 cm, T_Turnover = 21.8 cm week
  RateIn = Size_0 * k_2
  k_2 = ln(2) / T_Turnover
  d(Size)/dtime = (RateIn * Effect - k_2 * Size) * Size